Left side:
- [(1->4)-N-acetyl-beta-D-glucosaminyl](n): POLYMER:9593; formula H2O(C8H13NO5)n, charge (0)(0)n; polymer of CHEBI:17029
- H2O [water]: CHEBI:15377; formula H2O, charge 0; SMILES O
Right side:
- [(1->4)-N-acetyl-beta-D-glucosaminyl](n-2): POLYMER:12827; formula H2O(C8H13NO5)n-2, charge (0)(0)n-2; polymer of CHEBI:17029
- N,N'-diacetylchitobiose: CHEBI:28681; formula C16H28N2O11, charge 0; SMILES CC(=O)N[C@H]1[C@H](O[C@H]2[C@H](O)[C@@H](NC(C)=O)C(O)O[C@@H]2CO)O[C@H](CO)[C@@H](O)[C@@H]1O
Status: approved, chemically balanced.

Literature: PMID:15717865, PMID:11468293, PMID:23824666, PMID:21390509

These participants make up RHEA:50672: [(1->4)-N-acetyl-beta-D-glucosaminyl](n) + H2O = [(1->4)-N-acetyl-beta-D-glucosaminyl](n-2) + N,N'-diacetylchitobiose
Gene Ontology function: GO:0035885 exochitinase activity
Cross-references: MetaCyc RXN-12309; KEGG R02334
